SynGO synapse annotation of Glra1
Organism: Rattus norvegicus
Type: Gene Ontology causal activity model
Rationale: Background: - This paper investigates inhibitory synapse onto presynaptic terminals on the Calyx of Held. - The investigated GlycR subunit is alpha1. Fig.2C: Electron micrograph showing clusters of GlyR-associated IG particles (arrowheads) at postsynaptic sites juxtaposed with putative inhibitory terminals. Note: although at first sight this may seem to represent presynaptic GlycRs, these GlycRs are part of a postsynaptic element of inhibitory synapses onto the terminal: " Calyceal GlyRs, however, do not preferentially locate near the glutamate release sites in domains typical for analogous presynaptic autoreceptors." The appparent clustering of GlyRs under surrounding boutons strengthens this idea. Annotation to 'integral component of postsynaptic specialization membrane (GO:0099060)' was made.. Experimental description: "Experiments were performed on three adult male Wistar rats"
Gene products: Glra1

Annotated activities:
1. activity of Glra1 [electron microscopy, immunodetection assay: PMID 25339867]
   occurs in: postsynaptic specialization membrane (part of glycinergic synapse (part of pons)) [PMID 25339867]